LexA regulon
Roseiflexus castenholzii DSM 13941, RegPrecise 3

Biological process: SOS response
Effector: DNA damage
Regulator family: LexA
Regulator locus tag: Rcas_1071
Regulog: LexA - Chloroflexia
Regulator type: Transcription factor
Regulation mode: repressor
Size: 12 genes in 10 operons
Method: comparative genomics reconstruction; positions are relative to the first gene's start codon

Regulated operons:
- Cagg_1574-Cagg_1573. Site: TAGAACACATGTTCTT at -129 (score 4.7). Genes: Cagg_1574 (Rcas_2146): Conserved hypothetical protein; Cagg_1573 (Rcas_2145): Conserved hypothetical protein.
- mutL. Site: TCGCATACGTGTTCGT at -33 (score 4.3). Genes: mutL (Rcas_0100): DNA mismatch repair protein MutL.
- mutS. Site: TAGAACATCGGTACGA at -42 (score 4.7). Genes: mutS (Rcas_3531): DNA mismatch repair protein MutS.
- uvrA. Site: TCGCACACCTGTTCAC at -107 (score 4.7). Genes: uvrA (Rcas_4419): Excinuclease ABC subunit A.
- ssb. Site: TGGAACATGCATGCTA at -114 (score 4.3). Genes: ssb (Rcas_0027): Single-stranded DNA-binding protein.
- ruvB. Site: CCGCACACGTGTGCGG at -24 (score 4.7). Genes: ruvB (Rcas_3053): Holliday junction DNA helicase RuvB.
- Cagg_3684-gyrB. Site: TCGAACACACGTTCAT at -86 (score 4.3). Genes: Cagg_3684 (Rcas_4196): Conserved hypothetical protein; gyrB (Rcas_4195): DNA gyrase subunit B (EC 5.99.1.3).
- recA. Sites: TAGCCCACTTGTGCGA at -137 (score 5); AAGAACCTTCGTGCTA at -120 (score 4.3). Genes: recA (Rcas_2960): Recombinase A.
- sbcC. Site: GCGCGCATCTGTTCGA at -32 (score 4.1). Genes: sbcC (Rcas_4093): Exonuclease SbcC.
- parB. Site: CCGAACATCTGTACTG at -83 (score 4.6). Genes: parB (Rcas_2543): Chromosome partitioning protein ParB.
